RHEA:12865: 1-methyladenosine nucleosidase

Enzyme classification: EC 3.2.2.13, 1-methyladenosine nucleosidase
Equation: 1-methyladenosine + H2O = 1-methyladenine + D-ribose
Left side:
- 1-methyladenosine: CHEBI:16020; formula C11H15N5O4, charge 0; SMILES Cn1cnc2c(ncn2[C@@H]2O[C@H](CO)[C@@H](O)[C@H]2O)c1=N
- H2O [water]: CHEBI:15377; formula H2O, charge 0; SMILES O
Right side:
- 1-methyladenine: CHEBI:18083; formula C6H7N5, charge 0; SMILES Cn1cnc2ncnc-2c1N
- D-ribose [D-ribofuranose]: CHEBI:47013; formula C5H10O5, charge 0; SMILES OC[C@H]1OC(O)[C@H](O)[C@@H]1O
Reaction SMILES (left to right): CN1C=NC2=C(N=CN2[C@@H]2O[C@H](CO)[C@@H](O)[C@H]2O)C1=N.[H]O[H]>>CN1C=N/C2=N/C=N\C2=C1N.OC[C@H]1OC(O)[C@H](O)[C@@H]1O
Status: approved, chemically balanced.
Gene Ontology function: GO:0047518 1-methyladenosine nucleosidase activity
Cross-references: MetaCyc 1-METHYLADENOSINE-NUCLEOSIDASE-RXN; KEGG R03885
Comment: Published in: Tarr, H.L.A. 1-Methyladenosine hydrolase of starfish (Pisaster ochraceous). J. Fish Res. Board Can. 30 (1973) 1861–1866.
